Organism: Mus musculus
Source: PhosphoSitePlus regulatory sites

Modified sites with a known effect (1):
- S37 phosphorylation: SIFGFSVsHTTRNPR | domain Guanylate_kin | function: enzymatic activity, induced | process: cell growth, altered | note: Mutants display a drug resistance phenotype to 6-GT and decreased enzymatic activity. | PMID 19136674

Protein: Guk1 (guanylate kinase 1)
Protein type: EC 2.7.4.8; KINASE; Kinase, other; Nucleotide Metabolism - purine
UniProt: Q64520
